MNXR205537: reaction in the MetaNetX namespace

Reaction: (9E)-myristelaidoyl-CoA(4-) (MNXM1103804) + cholesterol (MNXM726122) = cholesteryl myristelaidate (MNXM1413233) + CoA (MNXM727276)
Mass and charge balanced.
Compounds:
- (9E)-myristelaidoyl-CoA(4-) (MNXM1103804; chebi:234365), C35H56N7O17P3S, charge -4, SMILES CCCC/C=C/CCCCCCCC(=O)SCCNC(=O)CCNC(=O)[C@H](O)C(C)(C)COP(=O)([O-])OP(=O)([O-])OC[C@H]1O[C@@H](N2C=NC3=C2N=CN=C3N)[C@H](O)[C@@H]1OP(=O)([O-])[O-]
- cholesterol (MNXM726122; chebi:16113), C27H46O, charge 0, SMILES CC(C)CCC[C@@H](C)[C@H]1CC[C@H]2[C@@H]3CC=C4C[C@@H](O)CC[C@]4(C)[C@H]3CC[C@]12C
- cholesteryl myristelaidate (MNXM1413233; chebi:234203), C41H70O2, charge 0, SMILES CCCC/C=C/CCCCCCCC(=O)O[C@H]1CC[C@@]2(C)C(=CC[C@H]3[C@@H]4CC[C@H]([C@H](C)CCCC(C)C)[C@@]4(C)CC[C@@H]32)C1
- CoA (MNXM727276; chebi:57287), C21H32N7O16P3S, charge -4, SMILES CC(C)(COP(=O)([O-])OP(=O)([O-])OC[C@H]1O[C@@H](N2C=NC3=C2N=CN=C3N)[C@H](O)[C@@H]1OP(=O)([O-])[O-])[C@@H](O)C(=O)NCCC(=O)NCCS

The same reaction in each source database:
- VMH HMR_3628: cholesterol + 9E-Tetradecenoyl Coenzyme A => Coenzyme A + Cholest-5-En-3B-Yl (9Z-Tetradecenoate)
